Pathway figure: Ganoderma Fusions with High Yield of Ergothioneine and Comparative Analysis of Its Genomics
Paper: Ganoderma Fusions with High Yield of Ergothioneine and Comparative Analysis of Its Genomics. Jiaqi Xie, et al. J Fungi (Basel). 2023 Nov;9(11). PMC10672712, F6

Caption: Schematic diagram of the EGT synthesis pathway before and after gene mutation in fusions
